A lipid-related gene of Rattus norvegicus (LIPID MAPS Proteome Database).

Catalytic Activity: ATP + H(2)O + phospholipid(Side 1) = ADP + phosphate + phospholipid(Side 2)
Reactome pathways: Ion channel transport; Ion transport by P-type ATPases; Transmembrane transport of small molecules
GO function: ATP binding (IEA); cardiolipin binding (IEA); cation-transporting ATPase activity (IEA); magnesium ion binding (IEA); phospholipid-translocating ATPase activity (IEA)
GO process: bile acid metabolic process (IEA); drug transmembrane transport (IEA); inner ear receptor cell development (IEA); negative regulation of transcription, DNA-templated (IEA); regulation of microvillus assembly (IEA); sensory perception of sound (IEA); vestibulocochlear nerve formation (IEA)
GO component: apical plasma membrane (IEA); brush border membrane (IDA); endoplasmic reticulum (IEA); Golgi apparatus (IEA); integral component of membrane (IEA); membrane (IDA); stereocilium (IEA)
Domains: ATPase_P-typ_transduc_dom_A; Cation_transp_P_typ_ATPase; HAD-like domain; P-type ATPase, cytoplasmic domain N; P-type ATPase, phosphorylation site; P-type ATPase, subfamily IV

This is Atp8b1, ATPase, aminophospholipid transporter, class I, type 8B, member 1 (Rattus norvegicus).